Jak-STAT signaling pathway and related target expression, such as STAT
Bioinformatics-based discovery of biomarkers and immunoinflammatory infiltrates in hip fractures complicating deep vein thrombosis: A STROBE. Zhijiang Fu, et al. Medicine (Baltimore). 2024 Dec 27;103(52). PMC11688061, F7

(A) Jak-STAT signaling pathway and related target expression, such as STAT. (B) HIF signaling pathway and related target expression, such as IL6, HIF-1α, EGF, VEGF. EGF = epidermal growth factor, HIF = hypoxia-inducible factor, IL = interleukin, STAT = signal transducer and activator of transcription, VEGF = vascular endothelial growth factor

Text mining of the figure suggests these Homo sapiens genes: STAM, JAK1, JAK2, TYK2, IRF9, TLR4, MTOR, NEB, GFAP, RBX1, VHL, CUL2, DAO, TF, TFRC, PDK1, PFKL, ALDOA, GAPDH, LDHA
